6alpha-Hydroxycampestanol <=> 6-Oxocampestanol
KEGG reaction R07468

Equation
6alpha-Hydroxycampestanol <=> 6-Oxocampestanol

Compounds
6alpha-Hydroxycampestanol (C15788, C28H50O2)
6-Oxocampestanol (C15789, C28H48O2)

Substrate-product pairs
6alpha-Hydroxycampestanol / 6-Oxocampestanol (RC00154)

Pathways
Brassinosteroid biosynthesis (map00905)
Metabolic pathways (map01100)
Biosynthesis of secondary metabolites (map01110)

Comment
Physiologia Plantarum 126:539-548 (2006)
